Ortholog: serine/threonine-protein kinase Nek10
KEGG ortholog K20879
Symbol: NEK10
EC: 2.7.11.1

## Diseases
* Primary ciliary dyskinesia (H00564)

## Functional classification
* KEGG Orthology (KO) > Brite Hierarchies > Protein families: metabolism > Protein kinases
* KEGG Orthology (KO) > Brite Hierarchies > Protein families: genetic information processing > DNA repair and recombination proteins
* Enzymes > 2. Transferases > 2.7  Transferring phosphorus-containing groups > 2.7.11  Protein-serine/threonine kinases > 2.7.11.1  non-specific serine/threonine protein kinase
* Protein kinases > Serine/threonine kinases: Other > NEK family
* DNA repair and recombination proteins > Eukaryotic type > Check point factors > Other check point factors

## Genes in model organisms
* Homo sapiens (human): NEK10
* Mus musculus (house mouse): Nek10
* Caenorhabditis elegans (nematode): nekl-4
* Rattus norvegicus (rat): Nek10
* Danio rerio (zebrafish): nek10

## References
* Moniz LS and Stambolic V. Nek10 mediates G2/M cell cycle arrest and MEK autoactivation in response to UV irradiation. Mol Cell Biol 31:30-42 (2011) doi:10.1128/MCB.00648-10
